Pathway figure: Signalling pathways regulating pluripotency of stem cells regulated by detected differentially expressed miRNAs depend on muscle mass
Paper: Examining the Genetic Background of Porcine Muscle Growth and Development Based on Transcriptome and miRNAome Data. Katarzyna Ropka-Molik, et al. Int J Mol Sci. 2018 Apr;19(4):1208. PMC5979540, Figure 7
Automatic matches of the figure's words to Homo sapiens gene names (unchecked): NANOG, SOX2, TEF, PSC, MSC, INHA, KRAS, APC

Caption: The signalling pathways regulating pluripotency of stem cells regulated by detected differentially expressed miRNAs depend on muscle mass. Green frame represents genes engaged in the pathway. Targeted genes regulated by identified miRNAs were marked orange (genes included in more than one pathway) and yellow (genes included only in one pathway) (KEGG database; hsa04550). Black arrows stand for a molecular interaction or relation, while dotted arrows stand for an indirect link or unknown reaction.
